# Poly(ADP-ribose) glycohydrolase (gene PARG, UniProt O88622, HMDBP12385)

Organism: Mus musculus
EC: 3.2.1.143
Specific function: Poly(ADP-ribose) glycohydrolase that degrades poly(ADP-ribose) by hydrolyzing the ribose-ribose bonds present in poly(ADP-ribose). PARG acts both as an endo- and exoglycosidase, releasing poly(ADP-ribose) of different length as well as ADP-ribose monomers. It is however unable to cleave the ester bond between the terminal ADP-ribose and ADP-ribosylated residues, leaving proteins that are mono-ADP-ribosylated. Poly(ADP-ribose) is synthesized after DNA damage is only present transiently and is rapidly degraded by PARG. Required to prevent detrimental accumulation of poly(ADP-ribose) upon prolonged replicative stress, while it is not required for recovery from transient replicative stress. Responsible for the prevalence of mono-ADP-ribosylated proteins in cells, thanks to its ability to degrade poly(ADP-ribose) without cleaving the terminal protein-ribose bond. Required for retinoid acid-dependent gene transactivation, probably by removing poly(ADP-ribose) from histone demethylase KDM4D, allowing chromatin derepression at RAR-dependent gene promoters. Involved in the synthesis of ATP in the nucleus, together with PARP1, NMNAT1 and NUDT5. Nuclear ATP generation is required for extensive chromatin remodeling events that are energy-consuming.
Domains: PARG_cat (PF05028)

## Gene Ontology
Biological process: regulation of DNA repair; nucleotide-sugar metabolic process; detection of bacterium; positive regulation of DNA repair; regulation of histone modification; ATP generation from poly-ADP-D-ribose; response to DNA damage stimulus; carbohydrate metabolic process
Cellular component: nucleoplasm; intracellular membrane-bounded organelle; cytoplasm; chromatin; cytosol; nucleus
Molecular function: poly(ADP-ribose) glycohydrolase activity; chromatin binding

## References
PMID 15489334, PMID 16141072, PMID 10449915, PMID 21183079, PMID 17242355, PMID 19144319, PMID 23806337